# gap junction gamma-2 protein
KEGG ortholog K07619
Symbol: GJC2, GJA12, CX47

Diseases
* Hereditary spastic paraplegia (H00266)
* Lymphatic malformation (H00535)
* Hypomyelinating leukodystrophy (H00679)

Functional classification
* KEGG Orthology (KO) > Brite Hierarchies > Protein families: signaling and cellular processes > Transporters
* Transporters > Other transporters > Pores ion channels

Genes in model organisms
* Homo sapiens (human): GJC2
* Mus musculus (house mouse): Gjc2
* Rattus norvegicus (rat): Gjc2
* Danio rerio (zebrafish): gjc2

Cross-references
* GO: 0005243
* TC: 1.A.24.2.1

References
* Li X et al. Connexin47, connexin29 and connexin32 co-expression in oligodendrocytes and Cx47 association with zonula occludens-1 (ZO-1) in mouse brain. Neuroscience 126:611-30 (2004) doi:10.1016/j.neuroscience.2004.03.063
